# TAOK2
Type: protein
Organism: Homo sapiens
Identifier: Q9UL54
Protein name: Serine/threonine-protein kinase TAO2

Curated causal relations that act on it:
1. DNA_damage (stimulus) up-regulates TAOK2 (indirect).
  Evidence (PMID 17396146; Homo sapiens): These findings indicate that TAO kinases are regulators of p38-mediated responses to DNA damage and are intermediates in the activation of p38 by ATM.
2. GNAO1 (Guanine nucleotide-binding protein G(o) subunit alpha) up-regulates TAOK2 (indirect).
  Evidence (PMID 12665513; Homo sapiens, HEK-293 cell): These results suggest that go alpha q205l activates p38 through taos and mek3/6.